LINC01140 (Homo sapiens): relations recorded in Comparative Toxicogenomics Database
This database curates links between chemicals and genes. Its gene-to-gene pairs are inferred by rule, often only because both genes are linked to the same chemical, so the cited papers may not show a direct effect.

LINC01140 has its expression controlled by INS [PMID 28628672].
LINC01140 is affected by 2-palmitoylglycerol [PMID 37199045]; 3-isobutyl-1-methyl-7H-xanthine [PMID 28628672]; N,N-diethyl-m-toluamide [PMID 28991164]; Resveratrol [PMID 23557933]; benzo[a]pyrene [PMID 27901495]; bisphenol A [PMID 31601247]; dexamethasone [PMID 28628672]; diazinon [PMID 22964155]; fipronil [PMID 28991164]; fulvestrant [PMID 31601247]; hydroquinone [PMID 31256213]; indometacin [PMID 28628672]; propofol [PMID 35238236]; sodium arsenite [PMID 34032870]; valproic acid [PMID 29154799].